Reaction: CMP (MNXM1103302) = CDP-glycerol (MNXM740148)
Not balanced or not checked.

The same reaction in each source database:
- ModelSEED: CDPglycerol = CMP

Names: CDPglycerol:poly(glycerophosphate) glycerophosphotransferase; CDP-glycerol glycerophosphotransferase; CDP-glycerol:poly(glycerophosphate) glycerophosphotransferase; CGPTase; R04042; cytidine diphosphoglycerol glycerophosphotransferase; glycerophosphate synthetase; poly(glycerol phosphate) polymerase; teichoic acid glycerol transferase; teichoic-acid synthase; teichoic acid poly(glycerol phosphate) polymerase
EC numbers: 2.7.8.12 (teichoic acid poly(glycerol phosphate) polymerase)
Source identifiers: ModelSEED rxn06566
MetaNetX MNXR135288
